Igsf9b-Magi1/2 complex
Rattus norvegicus, CORUM

In the brain, IgSF9b coprecipitated with MAGI proteins but not with other postsynaptic scaffolds including gephyrin, PSD-95, and Shank. The cross-reactivity of the used anti-S-SCAM (Magi2) antibodies with Magi-1, makes it difficult to differentiate between the Magi proteins.But Magi-1 has been reported to be absent from inhibitory synapses. So Magi2 has been used.

Functions: inhibitory synapse assembly
Cell line: brain lysates
Purification: coimmunoprecipitation
Reference: PMID 23751499

Subunits (2):
- Igsf9b (immunoglobulin superfamily, member 9B): Protein turtle homolog B
- Magi2 (membrane associated guanylate kinase, WW and PDZ domain containing 2): Membrane-associated guanylate kinase, WW and PDZ domain-containing protein 2
